# Steroid biosynthesis
KEGG reference pathway map00100
Class: Metabolism > Lipid metabolism

Phytosterol biosynthesis, squalene 2,3-epoxide => campesterol/sitosterol (module M00917):
1) Reaction R03200: (S)-2,3-Epoxysqualene <=> Cycloartenol [EC 5.4.99.8]. Catalysed by cycloartenol synthase (CAS1, K01853). Genes: Arabidopsis CAS1.
2) Cycloartenol => 24-Methylidenecycloartanol. Reaction R07481: Cycloartenol + S-Adenosyl-L-methionine <=> 24-Methylidenecycloartanol + S-Adenosyl-L-homocysteine [EC 2.1.1.41]. Catalysed by sterol 24-C-methyltransferase (SMT1, ERG6, K00559). Genes: budding yeast ERG6; Arabidopsis SMT1.
3) 24-Methylidenecycloartanol => 3beta-Hydroxy-4beta,14alpha-dimethyl-9beta,19-cyclo-5alpha-ergost-24(24(1))-en-4alpha-carboxylate. Reaction R12377: 24-Methylidenecycloartanol + 6 Ferrocytochrome b5 + 3 Oxygen + 6 H+ <=> 3beta-Hydroxy-4beta,14alpha-dimethyl-9beta,19-cyclo-5alpha-ergost-24(24(1))-en-4alpha-carboxylate + 6 Ferricytochrome b5 + 4 H2O [EC 1.14.18.10]. Catalysed by plant 4,4-dimethylsterol C-4alpha-methyl-monooxygenase (SMO1, K14423). Genes: Arabidopsis SMO1-1, AT4G22755, SMO1-2.
4) 3beta-Hydroxy-4beta,14alpha-dimethyl-9beta,19-cyclo-5alpha-ergost-24(24(1))-en-4alpha-carboxylate => Cycloeucalenone. Reaction R12371: 3beta-Hydroxy-4beta,14alpha-dimethyl-9beta,19-cyclo-5alpha-ergost-24(24(1))-en-4alpha-carboxylate + NAD+ <=> Cycloeucalenone + NADH + CO2 + H+ [EC 1.1.1.418]. Catalysed by plant 3beta-hydroxysteroid-4alpha-carboxylate 3-dehydrogenase (K23558). Genes: Arabidopsis 3BETAHSD/D1, 3BETAHSD/D2, AT2G43420.
5) Cycloeucalenone => Cycloeucalenol. Reaction R12399: Cycloeucalenone + NADPH + H+ <=> Cycloeucalenol + NADP+ [EC 1.1.1.270]. Enzyme: 3beta-hydroxysteroid 3-dehydrogenase.
6) Reaction R03775: Cycloeucalenol <=> Obtusifoliol [EC 5.5.1.9]. Catalysed by cycloeucalenol cycloisomerase (CPI1, K08246). Genes: Arabidopsis CPI1.
7) Obtusifoliol => 4alpha-Methyl-5alpha-ergosta-8,14,24(28)-trien-3beta-ol. Reaction R05731: Obtusifoliol + 3 [Reduced NADPH---hemoprotein reductase] + 3 Oxygen <=> 4alpha-Methyl-5alpha-ergosta-8,14,24(28)-trien-3beta-ol + Formate + 3 [Oxidized NADPH---hemoprotein reductase] + 4 H2O [EC 1.14.14.154]. Catalysed by sterol 14alpha-demethylase (CYP51, K05917). Genes: human CYP51A1; budding yeast ERG11; Arabidopsis CYP51G1.
8) 4alpha-Methyl-5alpha-ergosta-8,14,24(28)-trien-3beta-ol => 4alpha-Methylfecosterol. Reaction R07483: 4alpha-Methyl-5alpha-ergosta-8,14,24(28)-trien-3beta-ol + NADPH + H+ <=> 4alpha-Methylfecosterol + NADP+ [EC 1.3.1.70]. Catalysed by Delta14-sterol reductase (TM7SF2, ERG24, K00222). Genes: human TM7SF2; budding yeast ERG24; Arabidopsis FK.
9) Reaction R07484: 4alpha-Methylfecosterol <=> 24-Methylenelophenol [EC 5.3.3.5]. Catalysed by cholestenol Delta-isomerase (EBP, K01824). Genes: human EBP; Arabidopsis HYD1.
10) 24-Methylenelophenol => 24-Ethylidenelophenol. Reaction R05776: S-Adenosyl-L-methionine + 24-Methylenelophenol <=> S-Adenosyl-L-homocysteine + 24-Ethylidenelophenol [EC 2.1.1.143]. Catalysed by 24-methylenesterol C-methyltransferase (K08242). Genes: Arabidopsis SMT2, SMT3.
11) 24-Ethylidenelophenol => 4alpha-Carboxy-stigmasta-7,24(24(1))-dien-3beta-ol. Reaction R12379: 24-Ethylidenelophenol + 6 Ferrocytochrome b5 + 3 Oxygen + 6 H+ <=> 4alpha-Carboxy-stigmasta-7,24(24(1))-dien-3beta-ol + 6 Ferricytochrome b5 + 4 H2O [EC 1.14.18.11]. Catalysed by plant 4alpha-monomethylsterol monooxygenase (SMO2, K14424). Genes: Arabidopsis SMO2-1, SMO2-2.
12) 4alpha-Carboxy-stigmasta-7,24(24(1))-dien-3beta-ol => Avenastenone. Reaction R12376: 4alpha-Carboxy-stigmasta-7,24(24(1))-dien-3beta-ol + NAD+ <=> Avenastenone + NADH + CO2 + H+ [EC 1.1.1.418]. Catalysed by plant 3beta-hydroxysteroid-4alpha-carboxylate 3-dehydrogenase (K23558). Genes: Arabidopsis 3BETAHSD/D1, 3BETAHSD/D2, AT2G43420.
13) Avenastenone => Delta7-Avenasterol. Reaction R12401: Avenastenone + NADPH + H+ <=> Delta7-Avenasterol + NADP+ [EC 1.1.1.270]. Enzyme: 3beta-hydroxysteroid 3-dehydrogenase.
14) Delta7-Avenasterol => 5-Dehydroavenasterol. Reaction R07486: Delta7-Avenasterol + 2 Ferrocytochrome b5 + Oxygen + 2 H+ <=> 5-Dehydroavenasterol + 2 Ferricytochrome b5 + 2 H2O [EC 1.14.19.20]. Catalysed by Delta7-sterol 5-desaturase (SC5DL, ERG3, K00227). Genes: human SC5D; budding yeast ERG3; Arabidopsis STE1, AT3G02590.
15) Reaction R07487: 5-Dehydroavenasterol <=> Isofucosterol [EC 1.3.1.21]. Catalysed by 7-dehydrocholesterol reductase (DHCR7, K00213). Genes: human DHCR7; Arabidopsis DWF5.
16) Isofucosterol => beta-Sitosterol. Reaction R07488: Isofucosterol + NADPH + H+ <=> beta-Sitosterol + NADP+ [EC 1.3.1.-]. Catalysed by Delta24-sterol reductase (DHCR24, DWF1, K09828). Genes: human DHCR24; Arabidopsis DWF1.
17) From the product of step 9: 24-Methylenelophenol => 3beta-Hydroxyergosta-7,24(24(1))-dien-4alpha-carboxylate. Reaction R12378: 24-Methylenelophenol + 6 Ferrocytochrome b5 + 3 Oxygen + 6 H+ <=> 3beta-Hydroxyergosta-7,24(24(1))-dien-4alpha-carboxylate + 6 Ferricytochrome b5 + 4 H2O [EC 1.14.18.11]. Catalysed by plant 4alpha-monomethylsterol monooxygenase (SMO2, K14424). Genes: Arabidopsis SMO2-1, SMO2-2.
18) 3beta-Hydroxyergosta-7,24(24(1))-dien-4alpha-carboxylate => Episterone. Reaction R12375: 3beta-Hydroxyergosta-7,24(24(1))-dien-4alpha-carboxylate + NAD+ <=> Episterone + NADH + CO2 + H+ [EC 1.1.1.418]. Catalysed by plant 3beta-hydroxysteroid-4alpha-carboxylate 3-dehydrogenase (K23558). Genes: Arabidopsis 3BETAHSD/D1, 3BETAHSD/D2, AT2G43420.
19) Episterone => Episterol. Reaction R12400: Episterone + NADPH + H+ <=> Episterol + NADP+ [EC 1.1.1.270]. Enzyme: 3beta-hydroxysteroid 3-dehydrogenase.
20) Episterol => 5-Dehydroepisterol. Reaction R07491: Episterol + 2 Ferrocytochrome b5 + Oxygen + 2 H+ <=> 5-Dehydroepisterol + 2 Ferricytochrome b5 + 2 H2O [EC 1.14.19.20]. Catalysed by Delta7-sterol 5-desaturase (SC5DL, ERG3, K00227). Genes: human SC5D; budding yeast ERG3; Arabidopsis STE1, AT3G02590.
21) Reaction R07492: 5-Dehydroepisterol <=> 24-Methylenecholesterol [EC 1.3.1.21]. Catalysed by 7-dehydrocholesterol reductase (DHCR7, K00213). Genes: human DHCR7; Arabidopsis DWF5.
22) 24-Methylenecholesterol => Campesterol. Reaction R07493: 24-Methylenecholesterol + NADPH + H+ <=> Campesterol + NADP+ [EC 1.3.1.-]. Catalysed by Delta24-sterol reductase (DHCR24, DWF1, K09828). Genes: human DHCR24; Arabidopsis DWF1.

Ergocalciferol biosynthesis, FPP => ergosterol/ergocalciferol (module M00102):
1) trans,trans-Farnesyl diphosphate => Presqualene diphosphate. Reaction R00702: 2 trans,trans-Farnesyl diphosphate <=> Diphosphate + Presqualene diphosphate [EC 2.5.1.103, 2.5.1.21, 2.5.1.96]. Catalysed by farnesyl-diphosphate farnesyltransferase (FDFT1, K00801). Genes: human FDFT1; budding yeast ERG9; Arabidopsis SQS1, SQS2.
2) Presqualene diphosphate => Squalene. Reaction R02872: Presqualene diphosphate + NADPH + H+ <=> Diphosphate + Squalene + NADP+ [EC 1.3.1.96, 2.5.1.21]. Catalysed by farnesyl-diphosphate farnesyltransferase (FDFT1, K00801). Genes: human FDFT1; budding yeast ERG9; Arabidopsis SQS1, SQS2.
3) Squalene => (S)-2,3-Epoxysqualene. Reaction R02874: Squalene + Oxygen + [Reduced NADPH---hemoprotein reductase] <=> (S)-2,3-Epoxysqualene + [Oxidized NADPH---hemoprotein reductase] + H2O [EC 1.14.14.17]. Catalysed by squalene monooxygenase (SQLE, ERG1, K00511). Genes: human SQLE; budding yeast ERG1; Arabidopsis XF1, SQE2, SQE3, SQP2, SQP1, SQE6.
4) Reaction R03199: (S)-2,3-Epoxysqualene <=> Lanosterol [EC 5.4.99.7]. Catalysed by lanosterol synthase (LSS, ERG7, K01852). Genes: human LSS; budding yeast ERG7; Arabidopsis LAS1.
5) Lanosterol => 4,4-Dimethyl-5alpha-cholesta-8,14,24-trien-3beta-ol. Reaction R05640: Lanosterol + 3 [Reduced NADPH---hemoprotein reductase] + 3 Oxygen <=> 4,4-Dimethyl-5alpha-cholesta-8,14,24-trien-3beta-ol + Formate + 3 [Oxidized NADPH---hemoprotein reductase] + 4 H2O [EC 1.14.14.154]. Catalysed by sterol 14alpha-demethylase (CYP51, K05917). Genes: human CYP51A1; budding yeast ERG11; Arabidopsis CYP51G1.
6) 4,4-Dimethyl-5alpha-cholesta-8,14,24-trien-3beta-ol => 14-Demethyllanosterol. Reaction R05639: 14-Demethyllanosterol + NADP+ <=> 4,4-Dimethyl-5alpha-cholesta-8,14,24-trien-3beta-ol + NADPH + H+ [EC 1.3.1.70]. Catalysed by Delta14-sterol reductase (TM7SF2, ERG24, K00222); Delta14-sterol reductase (lamin-B receptor) (LBR, K19532). Genes: human TM7SF2, LBR; budding yeast ERG24; Arabidopsis FK.
7) 14-Demethyllanosterol => 4alpha-Methylzymosterol-4-carboxylate. Reaction R07509: 14-Demethyllanosterol + 6 Ferrocytochrome b5 + 3 Oxygen + 6 H+ <=> 4alpha-Methylzymosterol-4-carboxylate + 6 Ferricytochrome b5 + 4 H2O [EC 1.14.18.9]. Catalysed by methylsterol monooxygenase (MESO1, ERG25, K07750). Genes: human FAXDC2, MSMO1; budding yeast ERG25.
8) 4alpha-Methylzymosterol-4-carboxylate => 3-Keto-4-methylzymosterol. Reaction R07494: 4alpha-Methylzymosterol-4-carboxylate + NADP+ <=> 3-Keto-4-methylzymosterol + NADPH + H+ + CO2 [EC 1.1.1.170]. Catalysed by sterol-4alpha-carboxylate 3-dehydrogenase (decarboxylating) (NSDHL, ERG26, K07748). Genes: human NSDHL; budding yeast ERG26.
9) 3-Keto-4-methylzymosterol => 4alpha-Methylzymosterol. Reaction R07495: 3-Keto-4-methylzymosterol + NADPH + H+ <=> 4alpha-Methylzymosterol + NADP+ [EC 1.1.1.270]. Catalysed by 3-keto steroid reductase (ERG27, K09827); 17beta-estradiol 17-dehydrogenase / 3beta-hydroxysteroid 3-dehydrogenase (HSD17B7, K13373). Genes: human HSD17B7; budding yeast ERG27.
10) 4alpha-Methylzymosterol => 4alpha-Carboxy-5alpha-cholesta-8,24-dien-3beta-ol. Reaction R12403: 4alpha-Methylzymosterol + 6 Ferrocytochrome b5 + 3 Oxygen + 6 H+ <=> 4alpha-Carboxy-5alpha-cholesta-8,24-dien-3beta-ol + 6 Ferricytochrome b5 + 4 H2O [EC 1.14.18.9]. Catalysed by methylsterol monooxygenase (MESO1, ERG25, K07750). Genes: human FAXDC2, MSMO1; budding yeast ERG25.
11) 4alpha-Carboxy-5alpha-cholesta-8,24-dien-3beta-ol => Zymosterone. Reaction R12404: 4alpha-Carboxy-5alpha-cholesta-8,24-dien-3beta-ol + NADP+ <=> Zymosterone + NADPH + H+ + CO2 [EC 1.1.1.170]. Catalysed by sterol-4alpha-carboxylate 3-dehydrogenase (decarboxylating) (NSDHL, ERG26, K07748). Genes: human NSDHL; budding yeast ERG26.
12) Zymosterone => Zymosterol. Reaction R12405: Zymosterone + NADPH + H+ <=> Zymosterol + NADP+ [EC 1.1.1.270]. Catalysed by 3-keto steroid reductase (ERG27, K09827); 17beta-estradiol 17-dehydrogenase / 3beta-hydroxysteroid 3-dehydrogenase (HSD17B7, K13373). Genes: human HSD17B7; budding yeast ERG27.
13) Zymosterol => Fecosterol. Reaction R04427: S-Adenosyl-L-methionine + Zymosterol <=> S-Adenosyl-L-homocysteine + Fecosterol [EC 2.1.1.41]. Catalysed by sterol 24-C-methyltransferase (SMT1, ERG6, K00559). Genes: budding yeast ERG6; Arabidopsis SMT1.
14) Reaction R07497: Fecosterol <=> Episterol. Catalysed by C-8 sterol isomerase (ERG2, K09829). Genes: budding yeast ERG2.
15) Episterol => 5-Dehydroepisterol. Reaction R07491 (SC5DL), as in step 20 of module M00917.
16) 5-Dehydroepisterol => Ergosta-5,7,22,24(28)-tetraen-3beta-ol. Reaction R07506: 5-Dehydroepisterol + NADPH + H+ + Oxygen <=> Ergosta-5,7,22,24(28)-tetraen-3beta-ol + NADP+ + 2 H2O [EC 1.14.19.41]. Catalysed by sterol 22-desaturase (ERG5, CYP61A, K09831). Genes: budding yeast ERG5.
17) Ergosta-5,7,22,24(28)-tetraen-3beta-ol => Ergosterol. Reaction R05641: Ergosterol + NADP+ <=> Ergosta-5,7,22,24(28)-tetraen-3beta-ol + NADPH + H+ [EC 1.3.1.71]. Catalysed by Delta24(24(1))-sterol reductase (ERG4, K00223). Genes: budding yeast ERG4.
18) Ergosterol => Vitamin D2. Reaction R03677: Ergosterol + hn <=> Vitamin D2. Non-enzymatic.

Cholesterol biosynthesis, FPP => cholesterol (module M00101):
1) trans,trans-Farnesyl diphosphate => Presqualene diphosphate. Reaction R00702 (FDFT1), as in step 1 of module M00102.
2) Presqualene diphosphate => Squalene. Reaction R02872 (FDFT1), as in step 2 of module M00102.
3) Squalene => (S)-2,3-Epoxysqualene. Reaction R02874 (SQLE), as in step 3 of module M00102.
4) (S)-2,3-Epoxysqualene => Lanosterol. Reaction R03199 (LSS), as in step 4 of module M00102.
5) Lanosterol => 4,4-Dimethyl-5alpha-cholesta-8,14,24-trien-3beta-ol. Reaction R05640 (CYP51), as in step 5 of module M00102.
6) 4,4-Dimethyl-5alpha-cholesta-8,14,24-trien-3beta-ol => 14-Demethyllanosterol. Reaction R05639 (TM7SF2, LBR), as in step 6 of module M00102.
7) 14-Demethyllanosterol => 4alpha-Methylzymosterol-4-carboxylate. Reaction R07509 (MESO1), as in step 7 of module M00102.
8) 4alpha-Methylzymosterol-4-carboxylate => 3-Keto-4-methylzymosterol. Reaction R07494 (NSDHL), as in step 8 of module M00102.
9) 3-Keto-4-methylzymosterol => 4alpha-Methylzymosterol. Reaction R07495 (ERG27, HSD17B7), as in step 9 of module M00102.
10) 4alpha-Methylzymosterol => 4alpha-Carboxy-5alpha-cholesta-8,24-dien-3beta-ol. Reaction R12403 (MESO1), as in step 10 of module M00102.
11) 4alpha-Carboxy-5alpha-cholesta-8,24-dien-3beta-ol => Zymosterone. Reaction R12404 (NSDHL), as in step 11 of module M00102.
12) Zymosterone => Zymosterol. Reaction R12405 (ERG27, HSD17B7), as in step 12 of module M00102.
13) Zymosterol <=> 5alpha-Cholest-8-en-3beta-ol. Reaction R07498: Zymosterol + NADPH + H+ <=> 5alpha-Cholest-8-en-3beta-ol + NADP+ [EC 1.3.1.72]. Catalysed by Delta24-sterol reductase (DHCR24, DWF1, K09828). Genes: human DHCR24; Arabidopsis DWF1.
14) 5alpha-Cholest-8-en-3beta-ol => Lathosterol. Reaction R03353: Lathosterol <=> 5alpha-Cholest-8-en-3beta-ol [EC 5.3.3.5]. Catalysed by cholestenol Delta-isomerase (EBP, K01824). Genes: human EBP; Arabidopsis HYD1.
15) Lathosterol => 7-Dehydrocholesterol. Reaction R07215: Lathosterol + 2 Ferrocytochrome b5 + Oxygen + 2 H+ <=> 7-Dehydrocholesterol + 2 Ferricytochrome b5 + 2 H2O [EC 1.14.19.20]. Catalysed by Delta7-sterol 5-desaturase (SC5DL, ERG3, K00227). Genes: human SC5D; budding yeast ERG3; Arabidopsis STE1, AT3G02590.
16) 7-Dehydrocholesterol => Cholesterol. Reaction R01451: Cholesterol + NAD+ <=> 7-Dehydrocholesterol + NADH + H+ [EC 1.3.1.21]. Catalysed by 7-dehydrocholesterol reductase (DHCR7, K00213). Genes: human DHCR7; Arabidopsis DWF5. Alternatively: Reaction R01456: Cholesterol + NADP+ <=> 7-Dehydrocholesterol + NADPH + H+ [EC 1.3.1.21]. Catalysed by 7-dehydrocholesterol reductase (DHCR7, K00213). Genes: human DHCR7; Arabidopsis DWF5.

Cholecalciferol biosynthesis (module M00103):
1) 7-Dehydrocholesterol => Vitamin D3. Reaction R03311: 7-Dehydrocholesterol + hn <=> Vitamin D3. Non-enzymatic.
2) Vitamin D3 => Calcidiol. Reaction R03611: Calcidiol + [Oxidized NADPH---hemoprotein reductase] + H2O <=> Vitamin D3 + [Reduced NADPH---hemoprotein reductase] + Oxygen [EC 1.14.14.24]. Catalysed by vitamin D 25-hydroxylase (CYP2R1, K07419). Genes: human CYP2R1.
3) Calcidiol => Calcitriol. Reaction R03610: Calcidiol + 2 Reduced adrenal ferredoxin + 2 H+ + Oxygen <=> Calcitriol + Oxidized adrenal ferredoxin + H2O [EC 1.14.15.18]. Catalysed by calcidiol 1-monooxygenase (25-hydroxyvitamin D3 1alpha-hydroxylase) (CYP27B1, K07438). Genes: human CYP27B1.

Further reactions:
- beta-Sitosterol => Stigmasterol. Reaction R07489: beta-Sitosterol + NADPH + H+ + Oxygen <=> Stigmasterol + NADP+ + 2 H2O [EC 1.14.19.41]. Catalysed by sterol 22-desaturase (CYP710A, K09832). Genes: Arabidopsis CYP710A3, CYP710A4, CYP710A2, CYP710A1.
- Episterol => 5,7,24(28)-Ergostatrienol. Reaction R07505: Episterol + 2 Ferrocytochrome b5 + Oxygen + 2 H+ <=> 5,7,24(28)-Ergostatrienol + 2 Ferricytochrome b5 + 2 H2O. Catalysed by Delta7-sterol 5-desaturase (SC5DL, ERG3, K00227). Genes: human SC5D; budding yeast ERG3; Arabidopsis STE1, AT3G02590.
- 24-Methylenecholesterol => 24-epi-Campesterol. Reaction R11096: 24-Methylenecholesterol + NADPH + H+ <=> 24-epi-Campesterol + NADP+ [EC 1.3.1.-]. Catalysed by Delta24-sterol reductase (DHCR24, DWF1, K09828). Genes: human DHCR24; Arabidopsis DWF1.
- 24-epi-Campesterol => Brassicasterol. Reaction R11097: 24-epi-Campesterol + NADPH + H+ + Oxygen <=> Brassicasterol + NADP+ + 2 H2O [EC 1.14.19.41]. Catalysed by sterol 22-desaturase (CYP710A, K09832). Genes: Arabidopsis CYP710A3, CYP710A4, CYP710A2, CYP710A1.
- Squalene => (S)-2,3-Epoxysqualene. Reaction R12355: Squalene + 2 Ferrocytochrome b5 + Oxygen + 2 H+ <=> (S)-2,3-Epoxysqualene + 2 Ferricytochrome b5 + H2O [EC 1.14.19.-]. Catalysed by alternative squalene epoxidase (AltSQE, K23485).
- Lanosterol <=> 24,25-Dihydrolanosterol. Reaction R03689: Lanosterol + NADPH + H+ <=> 24,25-Dihydrolanosterol + NADP+ [EC 1.3.1.72]. Catalysed by Delta24-sterol reductase (DHCR24, DWF1, K09828). Genes: human DHCR24; Arabidopsis DWF1.
- Lanosterol => 4,4-Dimethyl-5alpha-cholesta-8,14,24-trien-3beta-ol. Reaction R12323: Lanosterol + 6 Reduced ferredoxin + 6 H+ + 3 Oxygen <=> 4,4-Dimethyl-5alpha-cholesta-8,14,24-trien-3beta-ol + Formate + 6 Oxidized ferredoxin + 4 H2O [EC 1.14.15.36]. Catalysed by sterol 14alpha-demethylase (CYP51, K05917). Genes: human CYP51A1; budding yeast ERG11; Arabidopsis CYP51G1.
- 14-Demethyllanosterol <=> 4,4-Dimethyl-5alpha-cholesta-8-en-3beta-ol. Reaction R07499: 14-Demethyllanosterol + NADPH + H+ <=> 4,4-Dimethyl-5alpha-cholesta-8-en-3beta-ol + NADP+ [EC 1.3.1.72]. Catalysed by Delta24-sterol reductase (DHCR24, DWF1, K09828). Genes: human DHCR24; Arabidopsis DWF1.
- Reaction R04804: Zymosterol <=> 5alpha-Cholesta-7,24-dien-3beta-ol [EC 5.3.3.5]. Catalysed by cholestenol Delta-isomerase (EBP, K01824). Genes: human EBP; Arabidopsis HYD1.
- 5alpha-Cholesta-7,24-dien-3beta-ol => 7-Dehydrodesmosterol. Reaction R04667: 7-Dehydrodesmosterol + Reduced acceptor <=> 5alpha-Cholesta-7,24-dien-3beta-ol + Acceptor.
- 7-Dehydrodesmosterol => Desmosterol. Reaction R03724: Desmosterol + Acceptor <=> 7-Dehydrodesmosterol + Reduced acceptor.
- 7-Dehydrodesmosterol <=> 7-Dehydrocholesterol. Reaction R07507: 7-Dehydrodesmosterol + NADPH + H+ <=> 7-Dehydrocholesterol + NADP+ [EC 1.3.1.72]. Catalysed by Delta24-sterol reductase (DHCR24, DWF1, K09828). Genes: human DHCR24; Arabidopsis DWF1.
- Lathosterol <=> 5alpha-Cholesta-7,24-dien-3beta-ol. Reaction R05703: Lathosterol + NADP+ <=> 5alpha-Cholesta-7,24-dien-3beta-ol + NADPH + H+ [EC 1.3.1.72]. Catalysed by Delta24-sterol reductase (DHCR24, DWF1, K09828). Genes: human DHCR24; Arabidopsis DWF1.
- Cholesterol <=> Desmosterol. Reaction R01457: Cholesterol + NADP+ <=> Desmosterol + H+ + NADPH [EC 1.3.1.72]. Catalysed by Delta24-sterol reductase (DHCR24, DWF1, K09828). Genes: human DHCR24; Arabidopsis DWF1.
- Cholesterol <=> Cholesterol ester. Reaction R01461: Acyl-CoA + Cholesterol <=> CoA + Cholesterol ester [EC 2.3.1.26]. Catalysed by sterol O-acyltransferase (SOAT, K00637). Genes: human SOAT1, SOAT2; budding yeast ARE1, ARE2.
- Cholesterol ester => Cholesterol. Reaction R01462: Cholesterol ester + H2O <=> Cholesterol + Fatty acid [EC 3.1.1.13]. Catalysed by lysosomal acid lipase/cholesteryl ester hydrolase (LIPA, K01052); bile salt-stimulated lipase (CEL, K12298); TAG lipase / steryl ester hydrolase / phospholipase A2 / LPA acyltransferase (TGL4, K14674). Genes: human LIPA, CEL; budding yeast TGL1, TGL4, TGL5; Arabidopsis LIP1, SDP1-LIKE, SDP1.
- Cholesterol <=> Cholesterol ester. Reaction R02692: 1,2-Diacyl-sn-glycerol + Cholesterol <=> 1-Acylglycerol + Cholesterol ester [EC 2.3.1.73]. Enzyme: diacylglycerol---sterol O-acyltransferase.
- Vitamin D3 => Calcidiol. Reaction R11458: Vitamin D3 + Oxygen + 2 Reduced ferredoxin + 2 H+ <=> Calcidiol + 2 Oxidized ferredoxin + H2O [EC 1.14.15.22]. Catalysed by vitamin D 1,25-hydroxylase (CYP105A1, K21146).
- Calcidiol => Secalciferol. Reaction R09516: Calcidiol + 2 Reduced adrenal ferredoxin + 2 H+ + Oxygen <=> Secalciferol + 2 Oxidized adrenal ferredoxin + H2O [EC 1.14.15.16]. Catalysed by vitamin D3 24-hydroxylase (CYP24A1, K07436). Genes: human CYP24A1.
- Calcidiol => Calcitriol. Reaction R11459: Calcidiol + Oxygen + 2 Reduced ferredoxin + 2 H+ <=> Calcitriol + 2 Oxidized ferredoxin + H2O [EC 1.14.15.22]. Catalysed by vitamin D 1,25-hydroxylase (CYP105A1, K21146).
- Calcitriol => Calcitetrol. Reaction R09515: Calcitriol + 2 Reduced adrenal ferredoxin + 2 H+ + Oxygen <=> Calcitetrol + 2 Oxidized adrenal ferredoxin + H2O [EC 1.14.15.16]. Catalysed by vitamin D3 24-hydroxylase (CYP24A1, K07436). Genes: human CYP24A1.

Modules:
- Ergocalciferol biosynthesis, FPP => ergosterol/ergocalciferol (M00102)
- Cholecalciferol biosynthesis (M00103)
- Cholesterol biosynthesis, FPP => cholesterol (M00101)
- Phytosterol biosynthesis, squalene 2,3-epoxide => campesterol/sitosterol (M00917)

Diseases:
- H00148
- Lysosomal acid lipase deficiency
- H00161
- Smith-Lemli-Opitz syndrome
- H00496
- Congenital hemidysplasia with ichthyosiform nevus and limb defects (CHILD)
- H00617
- Desmosterolosis
- H01143
- Vitamin D-dependent rickets
- H01194
- X-linked chondrodysplasia punctata
- H01281
- Lathosterolosis
- H01371
- Hypercalcemia infantile

Related pathways:
- Primary bile acid biosynthesis (map00120)
- Steroid hormone biosynthesis (map00140)
- Terpenoid backbone biosynthesis (map00900)
- Brassinosteroid biosynthesis (map00905)
- Steroid degradation (map00984)

Cross-references:
- GO: 0016126

References:
- Koshiba K and Kamiya Y. [Atarasii Syokubutuhorumon no Kagaku] (In Japanese) Koudansya saientific:199-138 (2002)
- Morikawa T et al. Cytochrome P450 CYP710A encodes the sterol C-22 desaturase in Arabidopsis and tomato. Plant Cell 18:1008-22 (2006) doi:10.1105/tpc.105.036012
- Lange BM and Ghassemian M. Genome organization in Arabidopsis thaliana: a survey for genes involved in isoprenoid and chlorophyll metabolism. Plant Mol Biol 51:925-48 (2003) doi:10.1023/A:1023005504702
- PubMed ids linked to this entry: 12777052, 16531502
